Reaction: NAD+ + (R)-2-Butanol <-> NADH + H+ + 2-Butanone (SABIO-RK)
MetaNetX Reaction: MNXR130019

Macaca mulatta: alcohol dehydrogenase (EC 1.1.1.1), ADH1A (P28469). Source: Alpha-isoenzyme of alcohol dehydrogenase from monkey liver. Cloning, expression, mechanism, coenzyme, and substrate specificity (PMID 1618764).
  - NAD+ + (R)-2-Butanol => NADH + H+ + 2-Butanone; tissue liver; rate law Random Bi Bi; recombinant; pH 7.3, 30 °C; kcat 1.9 s^-1, concentration(NAD+) 0.002 M, Km((R)-2-Butanol) 0.00042 M, concentration((R)-2-Butanol) 0.0001 to 0.001 M
Mesocricetus auratus: alcohol dehydrogenase (EC 1.1.1.1). Source: Isolation and characterization of three alcohol dehydrogenase isozymes from Syrian golden hamsters (PMID 8730210).
  - (R)-2-Butanol + NAD+ => H+ + NADH + 2-Butanone; tissue liver; rate law Michaelis-Menten; pH 10, 25 °C; kcat 0.2833 s^-1, concentration(NAD+) 0.0024 M, Km((R)-2-Butanol) 0.00011 M, kcat/Km((R)-2-Butanol) 2500 M^-1 s^-1, concentration(unknown compound) 1e-09 to 1e-08 M
  - (R)-2-Butanol + NAD+ => 2-Butanone + NADH + H+; tissue liver; rate law Michaelis-Menten; pH 10, 25 °C; Km((R)-2-Butanol) 0.00017 M, concentration(NAD+) 0.0024 M, concentration(unknown compound) 1e-09 to 1e-08 M, kcat/Km((R)-2-Butanol) 1.05e+04 M^-1 s^-1, kcat 1.767 s^-1